Regulated operon: amhX
Organism: Bacillus subtilis 168
Source: DBTBS 4.1

Genes
Genes Synonyms Direction Genome position Function COG ID
amhX
- 324038..325189 COG1473R

Operon evidence: Northern blotting (1.2 kb transcript); upstream and downstream genes are on the opposite strand
Reference: Kempf B & Bremer E (1996), BSORF

Promoters

Binding factor Regulation Location Absolute position Binding seq.(cis-element) Experimental evidence
SigA Promoter -42:+17 325250..325308 TTAATTATTCTGAATAGTAGCAATATGTGCTATATTATATACAGCCTATCTTCCTGTTT Kempf B, et al. (1996): PE

Terminator

Terminator sequence Absolute position Position from stop codon Free energy [kcal/mol] Downstream of
AAAAAGCAGCCTGACACAGGCTGCTTTTTTGATTACTTC
     >>>>>>>>   <<<<<<<<
324009..324027
11..29
-15.4
amhX
